NEU1 (Homo sapiens): relations recorded in Comparative Toxicogenomics Database
This database curates links between chemicals and genes. Its gene-to-gene pairs are inferred by rule, often only because both genes are linked to the same chemical, so the cited papers may not show a direct effect.

NEU1 has its expression controlled by INS [PMID 28628672].
NEU1 is affected by 2-amino-14,16-dimethyloctadecan-3-ol [PMID 32044396]; 2-methylcholine [PMID 21179406]; 3-isobutyl-1-methyl-7H-xanthine [PMID 28628672]; 4,4'-sulfonyldiphenol [PMID 28628672]; 4-hydroxynon-2-enal [PMID 35550146]; Arsenic [PMID 25304211, 32525701]; Bisphenol B [PMID 34186270]; Copper [PMID 20971185]; Licochalcone B [PMID 33647349]; Yessotoxin [PMID 30679557]; all-trans-retinoic acid [PMID 33167477]; aristolochic acid A [PMID 33212167]; arsenite(3-) [PMID 22959463]; benzo[a]pyrene [PMID 27901495]; benzo[a]pyrene diol epoxide I [PMID 19150397]; bisphenol A [PMID 21786754, 25181051, 28159858, 29275510, 30248606, 30903817 and 4 more]; butyric acid [PMID 33770205]; cisplatin [PMID 27594783]; copper(II) chloride [PMID 34921933]; coumestrol [PMID 19167446]; crocidolite asbestos [PMID 18687144, 29523930]; cyclosporin A [PMID 20106945, 25562108]; dexamethasone [PMID 28628672]; doxorubicin [PMID 29803840]; entinostat [PMID 33770205].
NEU1 is affected by ethyl methanesulfonate [PMID 23649840]; fluoxetine [PMID 37386098]; formaldehyde [PMID 17938736, 23649840]; gemcitabine [PMID 17039268]; indometacin [PMID 28628672]; isobutanol [PMID 29432896]; methyl methanesulfonate [PMID 23649840]; methylmercury chloride [PMID 28001369]; mocetinostat [PMID 33770205]; nickel sulfate [PMID 22714537]; ozone [PMID 35430440]; panobinostat [PMID 33770205]; paracetamol [PMID 22230336, 29067470, 33387578]; perfluorooctanoic acid [PMID 26879310]; silicon dioxide [PMID 25351596, 25895662]; sodium arsenite [PMID 20816728, 22714537, 29361514]; sulindac [PMID 11906190]; sunitinib [PMID 31533062]; tacedinaline [PMID 33770205]; thapsigargin [PMID 29453283]; torkinib [PMID 30679557]; trichostatin A [PMID 28542535, 33770205]; valproic acid [PMID 23179753, 25979313, 28001369, 33770205]; vorinostat [PMID 33770205].